Relations of Homo sapiens FANCG in PhosphoSitePlus, through Pathway Commons

FANCG has its phosphorylation controlled by CDK1 [PMID 15367677, 18212739].